entinostat (part 5 of 13)
Homo sapiens, Comparative Toxicogenomics Database, MeSH C118739

- [NOG protein co-treated with entinostat co-treated with dorsomorphin co-treated with 4-(5-benzo(1,3)dioxol-5-yl-4-pyridin-2-yl-1H-imidazol-2-yl)benzamide] results in increased expression of ERVMER61-1 mRNA (PMID 27188386)
- [NOG protein co-treated with entinostat co-treated with dorsomorphin co-treated with 4-(5-benzo(1,3)dioxol-5-yl-4-pyridin-2-yl-1H-imidazol-2-yl)benzamide] results in increased expression of ESRG mRNA (PMID 27188386)
- [NOG protein co-treated with entinostat co-treated with dorsomorphin co-treated with 4-(5-benzo(1,3)dioxol-5-yl-4-pyridin-2-yl-1H-imidazol-2-yl)benzamide] results in increased expression of ESRP1 mRNA (PMID 27188386)
- [NOG protein co-treated with entinostat co-treated with dorsomorphin co-treated with 4-(5-benzo(1,3)dioxol-5-yl-4-pyridin-2-yl-1H-imidazol-2-yl)benzamide] results in increased expression of ESRP2 mRNA (PMID 27188386)
- [NOG protein co-treated with entinostat co-treated with dorsomorphin co-treated with 4-(5-benzo(1,3)dioxol-5-yl-4-pyridin-2-yl-1H-imidazol-2-yl)benzamide] results in increased expression of ESYT3 mRNA (PMID 27188386)
- [NOG protein co-treated with entinostat co-treated with dorsomorphin co-treated with 4-(5-benzo(1,3)dioxol-5-yl-4-pyridin-2-yl-1H-imidazol-2-yl)benzamide] results in increased expression of ETNK1 mRNA (PMID 27188386)
- [NOG protein co-treated with entinostat co-treated with dorsomorphin co-treated with 4-(5-benzo(1,3)dioxol-5-yl-4-pyridin-2-yl-1H-imidazol-2-yl)benzamide] results in increased expression of ETNPPL mRNA (PMID 27188386)
- [NOG protein co-treated with entinostat co-treated with dorsomorphin co-treated with 4-(5-benzo(1,3)dioxol-5-yl-4-pyridin-2-yl-1H-imidazol-2-yl)benzamide] results in increased expression of ETV4 mRNA (PMID 27188386)
- [NOG protein co-treated with entinostat co-treated with dorsomorphin co-treated with 4-(5-benzo(1,3)dioxol-5-yl-4-pyridin-2-yl-1H-imidazol-2-yl)benzamide] results in increased expression of EXOSC6 mRNA (PMID 27188386)
- [NOG protein co-treated with entinostat co-treated with dorsomorphin co-treated with 4-(5-benzo(1,3)dioxol-5-yl-4-pyridin-2-yl-1H-imidazol-2-yl)benzamide] results in decreased expression of EYA4 mRNA (PMID 27188386)
- [NOG protein co-treated with entinostat co-treated with dorsomorphin co-treated with 4-(5-benzo(1,3)dioxol-5-yl-4-pyridin-2-yl-1H-imidazol-2-yl)benzamide] results in increased expression of EZR mRNA (PMID 27188386)
- [NOG protein co-treated with entinostat co-treated with dorsomorphin co-treated with 4-(5-benzo(1,3)dioxol-5-yl-4-pyridin-2-yl-1H-imidazol-2-yl)benzamide] results in increased expression of F2RL1 mRNA (PMID 27188386)
- [NOG protein co-treated with entinostat co-treated with dorsomorphin co-treated with 4-(5-benzo(1,3)dioxol-5-yl-4-pyridin-2-yl-1H-imidazol-2-yl)benzamide] results in decreased expression of F2RL2 mRNA (PMID 27188386)
- [NOG protein co-treated with entinostat co-treated with dorsomorphin co-treated with 4-(5-benzo(1,3)dioxol-5-yl-4-pyridin-2-yl-1H-imidazol-2-yl)benzamide] results in increased expression of F5 mRNA (PMID 27188386)
- [NOG protein co-treated with entinostat co-treated with dorsomorphin co-treated with 4-(5-benzo(1,3)dioxol-5-yl-4-pyridin-2-yl-1H-imidazol-2-yl)benzamide] results in increased expression of FA2H mRNA (PMID 27188386)
- [NOG protein co-treated with entinostat co-treated with dorsomorphin co-treated with 4-(5-benzo(1,3)dioxol-5-yl-4-pyridin-2-yl-1H-imidazol-2-yl)benzamide] results in increased expression of FABP3 mRNA (PMID 27188386)
- [NOG protein co-treated with entinostat co-treated with dorsomorphin co-treated with 4-(5-benzo(1,3)dioxol-5-yl-4-pyridin-2-yl-1H-imidazol-2-yl)benzamide] results in increased expression of FAM110C mRNA (PMID 27188386)
- [NOG protein co-treated with entinostat co-treated with dorsomorphin co-treated with 4-(5-benzo(1,3)dioxol-5-yl-4-pyridin-2-yl-1H-imidazol-2-yl)benzamide] results in increased expression of FAM114A1 mRNA (PMID 27188386)
- [NOG protein co-treated with entinostat co-treated with dorsomorphin co-treated with 4-(5-benzo(1,3)dioxol-5-yl-4-pyridin-2-yl-1H-imidazol-2-yl)benzamide] results in increased expression of FAM162A mRNA (PMID 27188386)
- [NOG protein co-treated with entinostat co-treated with dorsomorphin co-treated with 4-(5-benzo(1,3)dioxol-5-yl-4-pyridin-2-yl-1H-imidazol-2-yl)benzamide] results in increased expression of FAM162B mRNA (PMID 27188386)
- [NOG protein co-treated with entinostat co-treated with dorsomorphin co-treated with 4-(5-benzo(1,3)dioxol-5-yl-4-pyridin-2-yl-1H-imidazol-2-yl)benzamide] results in increased expression of FAM181B mRNA (PMID 27188386)
- [NOG protein co-treated with entinostat co-treated with dorsomorphin co-treated with 4-(5-benzo(1,3)dioxol-5-yl-4-pyridin-2-yl-1H-imidazol-2-yl)benzamide] results in increased expression of FAM20A mRNA (PMID 27188386)
- [NOG protein co-treated with entinostat co-treated with dorsomorphin co-treated with 4-(5-benzo(1,3)dioxol-5-yl-4-pyridin-2-yl-1H-imidazol-2-yl)benzamide] results in increased expression of FAM20C mRNA (PMID 27188386)
- [NOG protein co-treated with entinostat co-treated with dorsomorphin co-treated with 4-(5-benzo(1,3)dioxol-5-yl-4-pyridin-2-yl-1H-imidazol-2-yl)benzamide] results in decreased expression of FAM222A mRNA (PMID 27188386)
- [NOG protein co-treated with entinostat co-treated with dorsomorphin co-treated with 4-(5-benzo(1,3)dioxol-5-yl-4-pyridin-2-yl-1H-imidazol-2-yl)benzamide] results in decreased expression of FAM226B mRNA (PMID 27188386)
- [NOG protein co-treated with entinostat co-treated with dorsomorphin co-treated with 4-(5-benzo(1,3)dioxol-5-yl-4-pyridin-2-yl-1H-imidazol-2-yl)benzamide] results in increased expression of FAM241A mRNA (PMID 27188386)
- [NOG protein co-treated with entinostat co-treated with dorsomorphin co-treated with 4-(5-benzo(1,3)dioxol-5-yl-4-pyridin-2-yl-1H-imidazol-2-yl)benzamide] results in increased expression of FAM24B mRNA (PMID 27188386)
- [NOG protein co-treated with entinostat co-treated with dorsomorphin co-treated with 4-(5-benzo(1,3)dioxol-5-yl-4-pyridin-2-yl-1H-imidazol-2-yl)benzamide] results in increased expression of FAM3B mRNA (PMID 27188386)
- [NOG protein co-treated with entinostat co-treated with dorsomorphin co-treated with 4-(5-benzo(1,3)dioxol-5-yl-4-pyridin-2-yl-1H-imidazol-2-yl)benzamide] results in increased expression of FAM43A mRNA (PMID 27188386)
- [NOG protein co-treated with entinostat co-treated with dorsomorphin co-treated with 4-(5-benzo(1,3)dioxol-5-yl-4-pyridin-2-yl-1H-imidazol-2-yl)benzamide] results in increased expression of FAM78A mRNA (PMID 27188386)
- [NOG protein co-treated with entinostat co-treated with dorsomorphin co-treated with 4-(5-benzo(1,3)dioxol-5-yl-4-pyridin-2-yl-1H-imidazol-2-yl)benzamide] results in decreased expression of FANK1 mRNA (PMID 27188386)
- [NOG protein co-treated with entinostat co-treated with dorsomorphin co-treated with 4-(5-benzo(1,3)dioxol-5-yl-4-pyridin-2-yl-1H-imidazol-2-yl)benzamide] results in decreased expression of FAR2 mRNA (PMID 27188386)
- [NOG protein co-treated with entinostat co-treated with dorsomorphin co-treated with 4-(5-benzo(1,3)dioxol-5-yl-4-pyridin-2-yl-1H-imidazol-2-yl)benzamide] results in decreased expression of FARP1 mRNA (PMID 27188386)
- [NOG protein co-treated with entinostat co-treated with dorsomorphin co-treated with 4-(5-benzo(1,3)dioxol-5-yl-4-pyridin-2-yl-1H-imidazol-2-yl)benzamide] results in decreased expression of FAT3 mRNA (PMID 27188386)
- [NOG protein co-treated with entinostat co-treated with dorsomorphin co-treated with 4-(5-benzo(1,3)dioxol-5-yl-4-pyridin-2-yl-1H-imidazol-2-yl)benzamide] results in increased expression of FBLIM1 mRNA (PMID 27188386)
- [NOG protein co-treated with entinostat co-treated with dorsomorphin co-treated with 4-(5-benzo(1,3)dioxol-5-yl-4-pyridin-2-yl-1H-imidazol-2-yl)benzamide] results in increased expression of FBLL1 mRNA (PMID 27188386)
- [NOG protein co-treated with entinostat co-treated with dorsomorphin co-treated with 4-(5-benzo(1,3)dioxol-5-yl-4-pyridin-2-yl-1H-imidazol-2-yl)benzamide] results in increased expression of FBLN2 mRNA (PMID 27188386)
- [NOG protein co-treated with entinostat co-treated with dorsomorphin co-treated with 4-(5-benzo(1,3)dioxol-5-yl-4-pyridin-2-yl-1H-imidazol-2-yl)benzamide] results in decreased expression of FBLN7 mRNA (PMID 27188386)
- [NOG protein co-treated with entinostat co-treated with dorsomorphin co-treated with 4-(5-benzo(1,3)dioxol-5-yl-4-pyridin-2-yl-1H-imidazol-2-yl)benzamide] results in decreased expression of FBN1 mRNA (PMID 27188386)
- [NOG protein co-treated with entinostat co-treated with dorsomorphin co-treated with 4-(5-benzo(1,3)dioxol-5-yl-4-pyridin-2-yl-1H-imidazol-2-yl)benzamide] results in decreased expression of FBN2 mRNA (PMID 27188386)
- [NOG protein co-treated with entinostat co-treated with dorsomorphin co-treated with 4-(5-benzo(1,3)dioxol-5-yl-4-pyridin-2-yl-1H-imidazol-2-yl)benzamide] results in increased expression of FBXL13 mRNA (PMID 27188386)
- [NOG protein co-treated with entinostat co-treated with dorsomorphin co-treated with 4-(5-benzo(1,3)dioxol-5-yl-4-pyridin-2-yl-1H-imidazol-2-yl)benzamide] results in decreased expression of FBXL14 mRNA (PMID 27188386)
- [NOG protein co-treated with entinostat co-treated with dorsomorphin co-treated with 4-(5-benzo(1,3)dioxol-5-yl-4-pyridin-2-yl-1H-imidazol-2-yl)benzamide] results in increased expression of FBXL16 mRNA (PMID 27188386)
- [NOG protein co-treated with entinostat co-treated with dorsomorphin co-treated with 4-(5-benzo(1,3)dioxol-5-yl-4-pyridin-2-yl-1H-imidazol-2-yl)benzamide] results in decreased expression of FBXL17 mRNA (PMID 27188386)
- [NOG protein co-treated with entinostat co-treated with dorsomorphin co-treated with 4-(5-benzo(1,3)dioxol-5-yl-4-pyridin-2-yl-1H-imidazol-2-yl)benzamide] results in increased expression of FBXL21P mRNA (PMID 27188386)
- [NOG protein co-treated with entinostat co-treated with dorsomorphin co-treated with 4-(5-benzo(1,3)dioxol-5-yl-4-pyridin-2-yl-1H-imidazol-2-yl)benzamide] results in increased expression of FBXO2 mRNA (PMID 27188386)
- [NOG protein co-treated with entinostat co-treated with dorsomorphin co-treated with 4-(5-benzo(1,3)dioxol-5-yl-4-pyridin-2-yl-1H-imidazol-2-yl)benzamide] results in decreased expression of FBXO9 mRNA (PMID 27188386)
- [NOG protein co-treated with entinostat co-treated with dorsomorphin co-treated with 4-(5-benzo(1,3)dioxol-5-yl-4-pyridin-2-yl-1H-imidazol-2-yl)benzamide] results in increased expression of FDXR mRNA (PMID 27188386)
- [NOG protein co-treated with entinostat co-treated with dorsomorphin co-treated with 4-(5-benzo(1,3)dioxol-5-yl-4-pyridin-2-yl-1H-imidazol-2-yl)benzamide] results in increased expression of FERMT1 mRNA (PMID 27188386)
- [NOG protein co-treated with entinostat co-treated with dorsomorphin co-treated with 4-(5-benzo(1,3)dioxol-5-yl-4-pyridin-2-yl-1H-imidazol-2-yl)benzamide] results in decreased expression of FEZF2 mRNA (PMID 27188386)
- [NOG protein co-treated with entinostat co-treated with dorsomorphin co-treated with 4-(5-benzo(1,3)dioxol-5-yl-4-pyridin-2-yl-1H-imidazol-2-yl)benzamide] results in increased expression of FGD5 mRNA (PMID 27188386)
- [NOG protein co-treated with entinostat co-treated with dorsomorphin co-treated with 4-(5-benzo(1,3)dioxol-5-yl-4-pyridin-2-yl-1H-imidazol-2-yl)benzamide] results in increased expression of FGF11 mRNA (PMID 27188386)
- [NOG protein co-treated with entinostat co-treated with dorsomorphin co-treated with 4-(5-benzo(1,3)dioxol-5-yl-4-pyridin-2-yl-1H-imidazol-2-yl)benzamide] results in increased expression of FGF18 mRNA (PMID 27188386)
- [NOG protein co-treated with entinostat co-treated with dorsomorphin co-treated with 4-(5-benzo(1,3)dioxol-5-yl-4-pyridin-2-yl-1H-imidazol-2-yl)benzamide] results in increased expression of FGF19 mRNA (PMID 27188386)
- [NOG protein co-treated with entinostat co-treated with dorsomorphin co-treated with 4-(5-benzo(1,3)dioxol-5-yl-4-pyridin-2-yl-1H-imidazol-2-yl)benzamide] results in increased expression of FGF2 mRNA (PMID 27188386)
- [NOG protein co-treated with entinostat co-treated with dorsomorphin co-treated with 4-(5-benzo(1,3)dioxol-5-yl-4-pyridin-2-yl-1H-imidazol-2-yl)benzamide] results in increased expression of FGF4 mRNA (PMID 27188386)
- [NOG protein co-treated with entinostat co-treated with dorsomorphin co-treated with 4-(5-benzo(1,3)dioxol-5-yl-4-pyridin-2-yl-1H-imidazol-2-yl)benzamide] results in decreased expression of FGF8 mRNA (PMID 27188386)
- [NOG protein co-treated with entinostat co-treated with dorsomorphin co-treated with 4-(5-benzo(1,3)dioxol-5-yl-4-pyridin-2-yl-1H-imidazol-2-yl)benzamide] results in decreased expression of FGF9 mRNA (PMID 27188386)
- [NOG protein co-treated with entinostat co-treated with dorsomorphin co-treated with 4-(5-benzo(1,3)dioxol-5-yl-4-pyridin-2-yl-1H-imidazol-2-yl)benzamide] results in increased expression of FGFBP3 mRNA (PMID 27188386)
- [NOG protein co-treated with entinostat co-treated with dorsomorphin co-treated with 4-(5-benzo(1,3)dioxol-5-yl-4-pyridin-2-yl-1H-imidazol-2-yl)benzamide] results in increased expression of FGFR1 mRNA (PMID 27188386)
- [NOG protein co-treated with entinostat co-treated with dorsomorphin co-treated with 4-(5-benzo(1,3)dioxol-5-yl-4-pyridin-2-yl-1H-imidazol-2-yl)benzamide] results in increased expression of FGFR3 mRNA (PMID 27188386)
- [NOG protein co-treated with entinostat co-treated with dorsomorphin co-treated with 4-(5-benzo(1,3)dioxol-5-yl-4-pyridin-2-yl-1H-imidazol-2-yl)benzamide] results in increased expression of FIBCD1 mRNA (PMID 27188386)
- [NOG protein co-treated with entinostat co-treated with dorsomorphin co-treated with 4-(5-benzo(1,3)dioxol-5-yl-4-pyridin-2-yl-1H-imidazol-2-yl)benzamide] results in decreased expression of FJX1 mRNA (PMID 27188386)
- [NOG protein co-treated with entinostat co-treated with dorsomorphin co-treated with 4-(5-benzo(1,3)dioxol-5-yl-4-pyridin-2-yl-1H-imidazol-2-yl)benzamide] results in increased expression of FKBP11 mRNA (PMID 27188386)
- [NOG protein co-treated with entinostat co-treated with dorsomorphin co-treated with 4-(5-benzo(1,3)dioxol-5-yl-4-pyridin-2-yl-1H-imidazol-2-yl)benzamide] results in increased expression of FKBP5 mRNA (PMID 27188386)
- [NOG protein co-treated with entinostat co-treated with dorsomorphin co-treated with 4-(5-benzo(1,3)dioxol-5-yl-4-pyridin-2-yl-1H-imidazol-2-yl)benzamide] results in increased expression of FLNB mRNA (PMID 27188386)
- [NOG protein co-treated with entinostat co-treated with dorsomorphin co-treated with 4-(5-benzo(1,3)dioxol-5-yl-4-pyridin-2-yl-1H-imidazol-2-yl)benzamide] results in decreased expression of FLRT2 mRNA (PMID 27188386)
- [NOG protein co-treated with entinostat co-treated with dorsomorphin co-treated with 4-(5-benzo(1,3)dioxol-5-yl-4-pyridin-2-yl-1H-imidazol-2-yl)benzamide] results in increased expression of FLT1 mRNA (PMID 27188386)
- [NOG protein co-treated with entinostat co-treated with dorsomorphin co-treated with 4-(5-benzo(1,3)dioxol-5-yl-4-pyridin-2-yl-1H-imidazol-2-yl)benzamide] results in increased expression of FNDC1 mRNA (PMID 27188386)
- [NOG protein co-treated with entinostat co-treated with dorsomorphin co-treated with 4-(5-benzo(1,3)dioxol-5-yl-4-pyridin-2-yl-1H-imidazol-2-yl)benzamide] results in increased expression of FOSL1 mRNA (PMID 27188386)
- [NOG protein co-treated with entinostat co-treated with dorsomorphin co-treated with 4-(5-benzo(1,3)dioxol-5-yl-4-pyridin-2-yl-1H-imidazol-2-yl)benzamide] results in increased expression of FOXD3 mRNA (PMID 27188386)
- [NOG protein co-treated with entinostat co-treated with dorsomorphin co-treated with 4-(5-benzo(1,3)dioxol-5-yl-4-pyridin-2-yl-1H-imidazol-2-yl)benzamide] results in increased expression of FOXH1 mRNA (PMID 27188386)
- [NOG protein co-treated with entinostat co-treated with dorsomorphin co-treated with 4-(5-benzo(1,3)dioxol-5-yl-4-pyridin-2-yl-1H-imidazol-2-yl)benzamide] results in increased expression of FOXJ1 mRNA (PMID 27188386)
- [NOG protein co-treated with entinostat co-treated with dorsomorphin co-treated with 4-(5-benzo(1,3)dioxol-5-yl-4-pyridin-2-yl-1H-imidazol-2-yl)benzamide] results in increased expression of FOXO1 mRNA (PMID 27188386)
- [NOG protein co-treated with entinostat co-treated with dorsomorphin co-treated with 4-(5-benzo(1,3)dioxol-5-yl-4-pyridin-2-yl-1H-imidazol-2-yl)benzamide] results in increased expression of FOXRED2 mRNA (PMID 27188386)
- [NOG protein co-treated with entinostat co-treated with dorsomorphin co-treated with 4-(5-benzo(1,3)dioxol-5-yl-4-pyridin-2-yl-1H-imidazol-2-yl)benzamide] results in increased expression of FRAT2 mRNA (PMID 27188386)
- [NOG protein co-treated with entinostat co-treated with dorsomorphin co-treated with 4-(5-benzo(1,3)dioxol-5-yl-4-pyridin-2-yl-1H-imidazol-2-yl)benzamide] results in decreased expression of FRRS1L mRNA (PMID 27188386)
- [NOG protein co-treated with entinostat co-treated with dorsomorphin co-treated with 4-(5-benzo(1,3)dioxol-5-yl-4-pyridin-2-yl-1H-imidazol-2-yl)benzamide] results in decreased expression of FRY mRNA (PMID 27188386)
- [NOG protein co-treated with entinostat co-treated with dorsomorphin co-treated with 4-(5-benzo(1,3)dioxol-5-yl-4-pyridin-2-yl-1H-imidazol-2-yl)benzamide] results in decreased expression of FSD1L mRNA (PMID 27188386)
- [NOG protein co-treated with entinostat co-treated with dorsomorphin co-treated with 4-(5-benzo(1,3)dioxol-5-yl-4-pyridin-2-yl-1H-imidazol-2-yl)benzamide] results in increased expression of FST mRNA (PMID 27188386)
- [NOG protein co-treated with entinostat co-treated with dorsomorphin co-treated with 4-(5-benzo(1,3)dioxol-5-yl-4-pyridin-2-yl-1H-imidazol-2-yl)benzamide] results in decreased expression of FSTL1 mRNA (PMID 27188386)
- [NOG protein co-treated with entinostat co-treated with dorsomorphin co-treated with 4-(5-benzo(1,3)dioxol-5-yl-4-pyridin-2-yl-1H-imidazol-2-yl)benzamide] results in increased expression of FUT4 mRNA (PMID 27188386)
- [NOG protein co-treated with entinostat co-treated with dorsomorphin co-treated with 4-(5-benzo(1,3)dioxol-5-yl-4-pyridin-2-yl-1H-imidazol-2-yl)benzamide] results in decreased expression of FXR1 mRNA (PMID 27188386)
- [NOG protein co-treated with entinostat co-treated with dorsomorphin co-treated with 4-(5-benzo(1,3)dioxol-5-yl-4-pyridin-2-yl-1H-imidazol-2-yl)benzamide] results in increased expression of FXYD5 mRNA (PMID 27188386)
- [NOG protein co-treated with entinostat co-treated with dorsomorphin co-treated with 4-(5-benzo(1,3)dioxol-5-yl-4-pyridin-2-yl-1H-imidazol-2-yl)benzamide] results in increased expression of FXYD7 mRNA (PMID 27188386)
- [NOG protein co-treated with entinostat co-treated with dorsomorphin co-treated with 4-(5-benzo(1,3)dioxol-5-yl-4-pyridin-2-yl-1H-imidazol-2-yl)benzamide] results in decreased expression of FZD2 mRNA (PMID 27188386)
- [NOG protein co-treated with entinostat co-treated with dorsomorphin co-treated with 4-(5-benzo(1,3)dioxol-5-yl-4-pyridin-2-yl-1H-imidazol-2-yl)benzamide] results in decreased expression of FZD3 mRNA (PMID 27188386)
- [NOG protein co-treated with entinostat co-treated with dorsomorphin co-treated with 4-(5-benzo(1,3)dioxol-5-yl-4-pyridin-2-yl-1H-imidazol-2-yl)benzamide] results in decreased expression of FZD5 mRNA (PMID 27188386)
- [NOG protein co-treated with entinostat co-treated with dorsomorphin co-treated with 4-(5-benzo(1,3)dioxol-5-yl-4-pyridin-2-yl-1H-imidazol-2-yl)benzamide] results in increased expression of FZD7 mRNA (PMID 27188386)
- [NOG protein co-treated with entinostat co-treated with dorsomorphin co-treated with 4-(5-benzo(1,3)dioxol-5-yl-4-pyridin-2-yl-1H-imidazol-2-yl)benzamide] results in decreased expression of FZD8 mRNA (PMID 27188386)
- [NOG protein co-treated with entinostat co-treated with dorsomorphin co-treated with 4-(5-benzo(1,3)dioxol-5-yl-4-pyridin-2-yl-1H-imidazol-2-yl)benzamide] results in decreased expression of GAB1 mRNA (PMID 27188386)
- [NOG protein co-treated with entinostat co-treated with dorsomorphin co-treated with 4-(5-benzo(1,3)dioxol-5-yl-4-pyridin-2-yl-1H-imidazol-2-yl)benzamide] results in increased expression of GABBR2 mRNA (PMID 27188386)
- [NOG protein co-treated with entinostat co-treated with dorsomorphin co-treated with 4-(5-benzo(1,3)dioxol-5-yl-4-pyridin-2-yl-1H-imidazol-2-yl)benzamide] results in increased expression of GABRA5 mRNA (PMID 27188386)
- [NOG protein co-treated with entinostat co-treated with dorsomorphin co-treated with 4-(5-benzo(1,3)dioxol-5-yl-4-pyridin-2-yl-1H-imidazol-2-yl)benzamide] results in increased expression of GABRB3 mRNA (PMID 27188386)
- [NOG protein co-treated with entinostat co-treated with dorsomorphin co-treated with 4-(5-benzo(1,3)dioxol-5-yl-4-pyridin-2-yl-1H-imidazol-2-yl)benzamide] results in increased expression of GAD1 mRNA (PMID 27188386)
- [NOG protein co-treated with entinostat co-treated with dorsomorphin co-treated with 4-(5-benzo(1,3)dioxol-5-yl-4-pyridin-2-yl-1H-imidazol-2-yl)benzamide] results in increased expression of GADD45B mRNA (PMID 27188386)
- [NOG protein co-treated with entinostat co-treated with dorsomorphin co-treated with 4-(5-benzo(1,3)dioxol-5-yl-4-pyridin-2-yl-1H-imidazol-2-yl)benzamide] results in increased expression of GAL mRNA (PMID 27188386)
- [NOG protein co-treated with entinostat co-treated with dorsomorphin co-treated with 4-(5-benzo(1,3)dioxol-5-yl-4-pyridin-2-yl-1H-imidazol-2-yl)benzamide] results in decreased expression of GALC mRNA (PMID 27188386)
- [NOG protein co-treated with entinostat co-treated with dorsomorphin co-treated with 4-(5-benzo(1,3)dioxol-5-yl-4-pyridin-2-yl-1H-imidazol-2-yl)benzamide] results in increased expression of GALNT3 mRNA (PMID 27188386)
- [NOG protein co-treated with entinostat co-treated with dorsomorphin co-treated with 4-(5-benzo(1,3)dioxol-5-yl-4-pyridin-2-yl-1H-imidazol-2-yl)benzamide] results in increased expression of GALNT6 mRNA (PMID 27188386)
- [NOG protein co-treated with entinostat co-treated with dorsomorphin co-treated with 4-(5-benzo(1,3)dioxol-5-yl-4-pyridin-2-yl-1H-imidazol-2-yl)benzamide] results in decreased expression of GALP mRNA (PMID 27188386)
- [NOG protein co-treated with entinostat co-treated with dorsomorphin co-treated with 4-(5-benzo(1,3)dioxol-5-yl-4-pyridin-2-yl-1H-imidazol-2-yl)benzamide] results in increased expression of GAP43 mRNA (PMID 27188386)
- [NOG protein co-treated with entinostat co-treated with dorsomorphin co-treated with 4-(5-benzo(1,3)dioxol-5-yl-4-pyridin-2-yl-1H-imidazol-2-yl)benzamide] results in increased expression of GARIN5A mRNA (PMID 27188386)
- [NOG protein co-treated with entinostat co-treated with dorsomorphin co-treated with 4-(5-benzo(1,3)dioxol-5-yl-4-pyridin-2-yl-1H-imidazol-2-yl)benzamide] results in decreased expression of GAS1 mRNA (PMID 27188386)
- [NOG protein co-treated with entinostat co-treated with dorsomorphin co-treated with 4-(5-benzo(1,3)dioxol-5-yl-4-pyridin-2-yl-1H-imidazol-2-yl)benzamide] results in decreased expression of GASK1A mRNA (PMID 27188386)
- [NOG protein co-treated with entinostat co-treated with dorsomorphin co-treated with 4-(5-benzo(1,3)dioxol-5-yl-4-pyridin-2-yl-1H-imidazol-2-yl)benzamide] results in increased expression of GATA2 mRNA (PMID 27188386)
- [NOG protein co-treated with entinostat co-treated with dorsomorphin co-treated with 4-(5-benzo(1,3)dioxol-5-yl-4-pyridin-2-yl-1H-imidazol-2-yl)benzamide] results in increased expression of GATA3 mRNA (PMID 27188386)
- [NOG protein co-treated with entinostat co-treated with dorsomorphin co-treated with 4-(5-benzo(1,3)dioxol-5-yl-4-pyridin-2-yl-1H-imidazol-2-yl)benzamide] results in increased expression of GBX2 mRNA (PMID 27188386)
- [NOG protein co-treated with entinostat co-treated with dorsomorphin co-treated with 4-(5-benzo(1,3)dioxol-5-yl-4-pyridin-2-yl-1H-imidazol-2-yl)benzamide] results in increased expression of GCHFR mRNA (PMID 27188386)
- [NOG protein co-treated with entinostat co-treated with dorsomorphin co-treated with 4-(5-benzo(1,3)dioxol-5-yl-4-pyridin-2-yl-1H-imidazol-2-yl)benzamide] results in increased expression of GCLM mRNA (PMID 27188386)
- [NOG protein co-treated with entinostat co-treated with dorsomorphin co-treated with 4-(5-benzo(1,3)dioxol-5-yl-4-pyridin-2-yl-1H-imidazol-2-yl)benzamide] results in increased expression of GCOM1 mRNA (PMID 27188386)
- [NOG protein co-treated with entinostat co-treated with dorsomorphin co-treated with 4-(5-benzo(1,3)dioxol-5-yl-4-pyridin-2-yl-1H-imidazol-2-yl)benzamide] results in increased expression of GDAP1L1 mRNA (PMID 27188386)
- [NOG protein co-treated with entinostat co-treated with dorsomorphin co-treated with 4-(5-benzo(1,3)dioxol-5-yl-4-pyridin-2-yl-1H-imidazol-2-yl)benzamide] results in increased expression of GDF15 mRNA (PMID 27188386)
- [NOG protein co-treated with entinostat co-treated with dorsomorphin co-treated with 4-(5-benzo(1,3)dioxol-5-yl-4-pyridin-2-yl-1H-imidazol-2-yl)benzamide] results in increased expression of GDPD2 mRNA (PMID 27188386)
- [NOG protein co-treated with entinostat co-treated with dorsomorphin co-treated with 4-(5-benzo(1,3)dioxol-5-yl-4-pyridin-2-yl-1H-imidazol-2-yl)benzamide] results in increased expression of GFPT2 mRNA (PMID 27188386)
- [NOG protein co-treated with entinostat co-treated with dorsomorphin co-treated with 4-(5-benzo(1,3)dioxol-5-yl-4-pyridin-2-yl-1H-imidazol-2-yl)benzamide] results in decreased expression of GFRA1 mRNA (PMID 27188386)
- [NOG protein co-treated with entinostat co-treated with dorsomorphin co-treated with 4-(5-benzo(1,3)dioxol-5-yl-4-pyridin-2-yl-1H-imidazol-2-yl)benzamide] results in increased expression of GGT1 mRNA (PMID 27188386)
- [NOG protein co-treated with entinostat co-treated with dorsomorphin co-treated with 4-(5-benzo(1,3)dioxol-5-yl-4-pyridin-2-yl-1H-imidazol-2-yl)benzamide] results in increased expression of GJA3 mRNA (PMID 27188386)
- [NOG protein co-treated with entinostat co-treated with dorsomorphin co-treated with 4-(5-benzo(1,3)dioxol-5-yl-4-pyridin-2-yl-1H-imidazol-2-yl)benzamide] results in decreased expression of GKAP1 mRNA (PMID 27188386)
- [NOG protein co-treated with entinostat co-treated with dorsomorphin co-treated with 4-(5-benzo(1,3)dioxol-5-yl-4-pyridin-2-yl-1H-imidazol-2-yl)benzamide] results in increased expression of GLB1L3 mRNA (PMID 27188386)
- [NOG protein co-treated with entinostat co-treated with dorsomorphin co-treated with 4-(5-benzo(1,3)dioxol-5-yl-4-pyridin-2-yl-1H-imidazol-2-yl)benzamide] results in decreased expression of GLCCI1 mRNA (PMID 27188386)
- [NOG protein co-treated with entinostat co-treated with dorsomorphin co-treated with 4-(5-benzo(1,3)dioxol-5-yl-4-pyridin-2-yl-1H-imidazol-2-yl)benzamide] results in decreased expression of GLIS3 mRNA (PMID 27188386)
- [NOG protein co-treated with entinostat co-treated with dorsomorphin co-treated with 4-(5-benzo(1,3)dioxol-5-yl-4-pyridin-2-yl-1H-imidazol-2-yl)benzamide] results in decreased expression of GLRB mRNA (PMID 27188386)
- [NOG protein co-treated with entinostat co-treated with dorsomorphin co-treated with 4-(5-benzo(1,3)dioxol-5-yl-4-pyridin-2-yl-1H-imidazol-2-yl)benzamide] results in increased expression of GLS2 mRNA (PMID 27188386)
- [NOG protein co-treated with entinostat co-treated with dorsomorphin co-treated with 4-(5-benzo(1,3)dioxol-5-yl-4-pyridin-2-yl-1H-imidazol-2-yl)benzamide] results in increased expression of GLT8D2 mRNA (PMID 27188386)
- [NOG protein co-treated with entinostat co-treated with dorsomorphin co-treated with 4-(5-benzo(1,3)dioxol-5-yl-4-pyridin-2-yl-1H-imidazol-2-yl)benzamide] results in decreased expression of GLUD2 mRNA (PMID 27188386)
- [NOG protein co-treated with entinostat co-treated with dorsomorphin co-treated with 4-(5-benzo(1,3)dioxol-5-yl-4-pyridin-2-yl-1H-imidazol-2-yl)benzamide] results in increased expression of GNAS mRNA (PMID 27188386)
- [NOG protein co-treated with entinostat co-treated with dorsomorphin co-treated with 4-(5-benzo(1,3)dioxol-5-yl-4-pyridin-2-yl-1H-imidazol-2-yl)benzamide] results in decreased expression of GNG2 mRNA (PMID 27188386)
- [NOG protein co-treated with entinostat co-treated with dorsomorphin co-treated with 4-(5-benzo(1,3)dioxol-5-yl-4-pyridin-2-yl-1H-imidazol-2-yl)benzamide] results in decreased expression of GOLGA1 mRNA (PMID 27188386)
- [NOG protein co-treated with entinostat co-treated with dorsomorphin co-treated with 4-(5-benzo(1,3)dioxol-5-yl-4-pyridin-2-yl-1H-imidazol-2-yl)benzamide] results in increased expression of GOLGA8H mRNA (PMID 27188386)
